Reaction: indole-3-pyruvate imine dimer + 2 H2O = 2 2-iminio-3-(indol-3-yl)propanoate + H2O2
Mass and charge balanced.
Compounds:
- indole-3-pyruvate imine dimer (MNXM1100949; chebi:133928), C22H18N4O4, charge 0, SMILES [NH2+]=C(C(=O)[O-])C(C1=CNC2=CC=CC=C21)C(C(=[NH2+])C(=O)[O-])C1=CNC2=C1C=CC=C2
- H2O (WATER; mnx:WATER), H2O, charge 0, SMILES [H]O[H]
- 2-iminio-3-(indol-3-yl)propanoate (MNXM726420; chebi:59193), C11H10N2O2, charge 0, SMILES [NH2+]=C(CC1=CNC2=C1C=CC=C2)C(=O)[O-]
- H2O2 (MNXM732620; chebi:16240), H2O2, charge 0, SMILES [H]OO[H]

The same reaction in each source database:
- MetaCyc: 2 2-imino-3-(indol-3-yl)propanoate + hydrogen peroxide => N-[2-(carboxylatoamino)-1,2-bis(1H-indol-3-yl)ethyl]carbamate + 2 H2O
- ModelSEED: H2O2 + 2 2-imino-3-(indol-3-yl)propanoate = 2 H2O + N-[2-(carboxylatoamino)-1,2-bis(1H-indol-3-yl)ethyl]carbamate

Names: dichlorochromopyrrolate synthase
EC numbers: 1.21.98.2 (dichlorochromopyrrolate synthase)
Source identifiers: MetaCyc RXN-18167, ModelSEED rxn48071
MetaNetX MNXR121459
